A drug

[Properties]
  Formula: C25H31N2O5. Na
  Exact mass: 462.2131
  Mol weight: 462.51

[Efficacy]
  Antithrombotic, Thromboxane A2 (TXA2) receptor antagonist

[Targets]
  TBXA2R

[Pathways of the targets]
  Neuroactive ligand-receptor interaction (hsa04080)
  Platelet activation (hsa04611)

[Interactions]
  Drug interaction

[Class]
  Anti-allergic agent
  DG01517  Thromboxane A2 receptor antagonist

Name of this drug: Ifetroban sodium (USAN)
KEGG drug D04501

[Classification]
  Drug groups > Anti-allergic agent > DG01517  Thromboxane A2 receptor antagonist > DG01350  Ifetroban
  Target-based classification of drugs > G Protein-coupled receptors > Rhodopsin family > Thromboxane > TBXA2R

[Comment]
  Chemical structure group: DG01350

[Cross-references]
  CAS: 156715-37-6
  PubChem: 47206349
  LigandBox: D04501
